# Liver cancer cells
Organism: Homo sapiens
Source: Exocarta, tissue

Members (74):
A2M, ACLY, ACTN4, APOA1, APOB, APOC3, ARHGEF17, ATP5F1A, AZGP1, BRI3BP, CALML5, CASP14, CCT3, CD63, CD81, CD9, COL14A1, COL5A2, CSE1L, CSTA, CTNNB1, DCD, DES, DIP2B, DSC1, DSP, DYNC1H1, EGF, ERO1A, FABP5, FASN, FLNA, FLNC, FN1, GPC3, HBB, HBD, HNRNPA1, HSP90B1, HSPA1A, HSPA5, HSPD1, INA, ITGAV, JUP, KRT18, LAMB3, LTF, LYZ, MAP1LC3A
MMP2, MYCBP2, NEFH, NEFL, NEFM, NPM1, PDCD6IP, PIGR, PROM1, PRPH, RAB43, S100A10, S100A8, S100A9, SBSN, SDC1, SERPINA1, SLC35B2, STAM, STAM2, SYNE2, TSG101, VCP, VIM